Pentose and glucuronate interconversion in Thermotoga neapolitana

Class: Carbohydrate metabolism

Member: Mannonate dehydratase, gene uxuA, UniProt Q60040, EC 4.2.1.8
  D-mannonate = 2-dehydro-3-deoxy-D-gluconate + H2O [RHEA:20097]
  Cofactors: Fe(2+), Mn(2+)
  Function: Catalyzes the dehydration of D-mannonate.
